Automatic matches of the figure's words to Homo sapiens gene names (unchecked): RAP1B, ROCK1, MFF, NR4A1, DUSP1, MIOX, PINK1, MFN2, MFN1
Automatic matches of the figure's words to Mus musculus gene names (unchecked): Rap1b, Rock1, Mff, Nr4a1, Dusp1, Miox, Pink1, Mfn2, Mfn1

Caption: Regulatory signalling of mitochondrial dynamics and their cooperative networks under diabetic milieu. Excess fission was mediated through the upstream signalling that directly stimulated DRP1 phosphorylation and DRP1 facilitated proteins. These included Rap1b ‐ ERK1/2 – C/EBP‐ β cascade, ROCK1, NR4A1 – P53 and DUSP1 – JNK pathway. In addition, fission could indirectly activate through the excess of ROS generation and apoptosis as a result of decreased DsbA‐L and increased of MIOX. The downregulation of mitochondrial fusion was regulated through the MIOX, which intervened the PINK1 facilitated Parkin and MFN2 interactions, and the direct inhibitory effect of high glucose state. Mitochondrial biogenesis was mainly suppressed via the decreased of PGC‐1α in consequence of direct high glucose mediated, and the alteration of Rap1b ‐ ERK1/2 – C/EBP‐ β pathway. Autophagy (mitophagy) was impaired through the perturbation of NR4A1‐P53 and MIOX – PINK1 – Parkin signalling. Notably, alteration of each process was conversely deteriorated one another. C/EBP‐ β, CCAAT‐enhancer binding protein; Cyt‐C, cytochrome C; DsbA‐L, Disulfide‐bond A oxidoreductase‐like protein; DUSP1, Dual‐specificity protein phosphatase 1; ERK1/2, extracellular signal‐related kinase 1/2; JNK, c‐Jun N‐ terminal kinase; MFF, mitochondrial fission factor; MFN 1, mitofusin 1; MFN 2, mitofusin 2; MIOX, myo‐inositol oxygenase; mPTP, mitochondrial permeability transition pore; PDrp1, phosphorylated dynamin‐related protein 1; NR4A1, nuclear receptor subfamily 4 group A member 1; PGC‐1α, peroxisome proliferator‐activated receptor‐gamma coactivator 1‐alpha; Pink1, PTEN‐induced putative kinase 1; Rap1b, Ras‐ proximate 1b; ROCK1, Rho‐associated coiled coil‐containing protein kinase 1; ROS, reactive oxygen species; ΔΨm, mitochondrial membrane potential
Paper: Mitochondrial dynamics and diabetic kidney disease: Missing pieces for the puzzle of therapeutic approaches. Phoom Narongkiatikhun, et al. J Cell Mol Med. 2022 Jan;26(2):249-273. PMC8743650, F1
Pathway figure: Mitochondrial dynamics and diabetic kidney disease: Missing pieces for the puzzle of therapeutic approaches
